Retinaldehyde dehydrogenase inhibition
Key event 1637, AOP-Wiki

Level of organisation: Molecular
Downstream events: Decreased retinoic acid (RA) synthesis

Part of:
- Inhibition of retinaldehyde dehydrogenase leads to population decline (AOP 297, as molecular initiating event)